Transcription factor: KLF14 (KLF transcription factor 14)
Species: Homo sapiens
Database: OmniPath curated transcription factor targets

Targets, with the resources that list them (2):
- SPHK1 (sphingosine kinase 1): CollecTRI, SIGNOR; PMID 24759103
- TGFBR2 (transforming growth factor beta receptor 2): CollecTRI, DoRothEA, ExTRI, SIGNOR, TRRUST; PMID 19088080
